Organism: Cereibacter sphaeroides (strain ATCC 17029 / ATH 2.4.9) (Rhodobacter sphaeroides)

Member: Thymidylate synthase, gene thyA (Rsph17029_2044), UniProt A3PLD1, EC 2.1.1.45
  dUMP + (6R)-5,10-methylene-5,6,7,8-tetrahydrofolate = 7,8-dihydrofolate + dTMP [RHEA:12104]
  Location: Cytoplasm
  Function: Catalyzes the reductive methylation of 2'-deoxyuridine-5'-monophosphate (dUMP) to 2'-deoxythymidine-5'-monophosphate (dTMP) while utilizing 5,10-methylenetetrahydrofolate (mTHF) as the methyl donor and reductant in the reaction, yielding dihydrofolate (DHF) as a by-product. This enzymatic reaction provides an intracellular de novo source of dTMP, an essential precursor for DNA biosynthesis.
  Evidence for the pathway: by sequence model

Pathway: dTTP biosynthesis (pyrimidine metabolism) in Cereibacter sphaeroides (strain ATCC 17029 / ATH 2.4.9) (Rhodobacter sphaeroides).
